Organism: Homo sapiens

Regulation collected from pathway and interaction resources:
- NFE2L2 (Nuclear factor erythroid 2-related factor 2) regulates transcription of [this gene product] [TransmiR; PMID 22581777]

Target: hsa-miR-550;hsa-miR-550*;hsa-miR-550a*
Identifier: MIMAT0003257